Drug: Procaterol hydrochloride (USAN)
KEGG drug D02404
Also called: Pro-Air (TN)

## Properties
- Formula: C16H22N2O3. HCl
- Exact mass: 326.1397
- Mol weight: 326.82

## Efficacy
- Bronchodilator, beta2-Adrenergic receptor agonist

## Targets
- ADRB2

## Pathways of the targets
- Calcium signaling pathway (hsa04020)
- cAMP signaling pathway (hsa04024)
- Neuroactive ligand-receptor interaction (hsa04080)

## Metabolism
- Enzyme: CYP3A4

## Class
- Cardiovascular agent
- DG01456  Adrenergic receptor agonist
- DG01455  beta-Adrenergic receptor agonist
- DG01452  beta2-Adrenergic receptor agonist
- Metabolizing enzyme substrate
- DG01633  CYP3A/CYP3A4 substrate
- DG02913  CYP3A4 substrate

## Classification
- Anatomical Therapeutic Chemical (ATC) classification > R RESPIRATORY SYSTEM > R03 DRUGS FOR OBSTRUCTIVE AIRWAY DISEASES > R03A ADRENERGICS, INHALANTS > R03AC Selective beta-2-adrenoreceptor agonists > R03AC16 Procaterol
- Anatomical Therapeutic Chemical (ATC) classification > R RESPIRATORY SYSTEM > R03 DRUGS FOR OBSTRUCTIVE AIRWAY DISEASES > R03C ADRENERGICS FOR SYSTEMIC USE > R03CC Selective beta-2-adrenoreceptor agonists > R03CC08 Procaterol
- Drug groups > Cardiovascular agent > DG01456  Adrenergic receptor agonist > DG01455  beta-Adrenergic receptor agonist > DG01452  beta2-Adrenergic receptor agonist > DG01055  Procaterol
- Drug groups > Metabolizing enzyme substrate > DG01633  CYP3A/CYP3A4 substrate > DG02913  CYP3A4 substrate > DG01055  Procaterol
- Target-based classification of drugs > G Protein-coupled receptors > Rhodopsin family > Adrenaline > ADRB2
- Drug metabolizing enzymes and transporters [br08309.html] > Drug metabolizing enzymes

## Comment
- Phenethylamine derivative
- Same as: C13235
- ATC code: R03AC16 R03CC08
- Chemical structure group: DG01055
- Product (DG01055): D05366<JP>

## Cross-references
- CAS: 59828-07-8
- PubChem: 7849462
- ChEBI: 32056
- LigandBox: D02404
